Data on one enzyme class from the literature (BRENDA)
Reaction: deoxynogalonate + O2 = nogalonate + H2O

Koskiniemi, H.; Grocholski, T.; Schneider, G.; Niemi, J. Expression, purification and crystallization of the cofactor-independent monooxygenase SnoaB from the nogalamycin biosynthetic pathway (2009), Acta Crystallogr. Sect. F, 65, 256-259.
Organisms: Streptomyces nogalater
Cofactors: cofactor-independent monooxygenase
Function: physiological function (the enzyme is involved in the nogalamycin biosynthetic pathway)
pH optimum: 7 (assay at)
Crystal structure: sitting drop or hanging-drop vapour-diffusion method, the enzyme is crystallized in space group P2(1)2(1)2, with unit-cell parameters a = 58.8, b = 114.1, c = 49.5 A, the crystals diffract to 2.4 A resolution. The selenomethionine-substituted mutant F40M/L89M crystallizes in the same space group as the native enzyme
Cloning: expression in Escherichia coli

Grocholski, T.; Koskiniemi, H.; Lindqvist, Y.; Mäntsälä, P.; Niemi, J.; Schneider, G. Crystal structure of the cofactor-independent monooxygenase SnoaB from Streptomyces nogalater: implications for the reaction mechanism (2010), Biochemistry, 49, 934-944.
Organisms: Streptomyces nogalater
Reaction and mechanism: deoxynogalonate + O2 = nogalonate + H2O (carbanion mechanism where the deprotonated substrate reacts with molecular oxygen via one electron transfer and formation of a caged radical)
Natural substrates and products: [4,5-dihydroxy-10-oxo-3-(3-oxobutanoyl)-9,10-dihydroanthracen-2-yl]acetate + O2 -> [4,5-dihydroxy-9,10-dioxo-3-(3-oxobutanoyl)-9,10-dihydroanthracen-2-yl]acetate + H2O (the enzyme is involved in the biosynthesis of the aromatic polyketide nogalamycin)
Substrates and products: [4,5-dihydroxy-10-oxo-3-(3-oxobutanoyl)-9,10-dihydroanthracen-2-yl]acetate + O2 -> [4,5-dihydroxy-9,10-dioxo-3-(3-oxobutanoyl)-9,10-dihydroanthracen-2-yl]acetate + H2O
Cofactors: no cofactor detected
Inhibitors (-): CaCl2 (0.1 mM, 9% inhibition); CoSO4 (0.1 mM, 10% inhibition); CuSO4 (0.1 mM, 99% inhibition); EDTA (1 mM, 8% inhibition); FeSO4 (0.1 mM, 31% inhibition); MgSO4 (0.1 mM, 7% inhibition)
KM: 0.068 mM for [4,5-dihydroxy-10-oxo-3-(3-oxobutanoyl)-9,10-dihydroanthracen-2-yl]acetate (pH 7.0, 22°C, mutant enzyme N63A); 0.094 mM for [4,5-dihydroxy-10-oxo-3-(3-oxobutanoyl)-9,10-dihydroanthracen-2-yl]acetate (pH 7.0, 22°C, wild-type enzyme, recombinant enzyme with N-terminal polyhistidine tag); 0.12 mM for [4,5-dihydroxy-10-oxo-3-(3-oxobutanoyl)-9,10-dihydroanthracen-2-yl]acetate (pH 7.0, 22°C, mutant enzyme N18A); 0.133 mM for [4,5-dihydroxy-10-oxo-3-(3-oxobutanoyl)-9,10-dihydroanthracen-2-yl]acetate (pH 7.0, 22°C, mutant enzyme R90E); 0.14 mM for [4,5-dihydroxy-10-oxo-3-(3-oxobutanoyl)-9,10-dihydroanthracen-2-yl]acetate (pH 7.0, 22°C, wild-type enzyme, recombinant enzyme construct with a His tag at the C-terminus); 0.15 mM for [4,5-dihydroxy-10-oxo-3-(3-oxobutanoyl)-9,10-dihydroanthracen-2-yl]acetate (pH 7.0, 22°C, mutant enzyme H49A); 0.22 mM for [4,5-dihydroxy-10-oxo-3-(3-oxobutanoyl)-9,10-dihydroanthracen-2-yl]acetate (pH 7.0, 22°C, mutant enzyme W67F)
kcat: 0.02 s-1 for [4,5-dihydroxy-10-oxo-3-(3-oxobutanoyl)-9,10-dihydroanthracen-2-yl]acetate (pH 7.0, 22°C, mutant enzyme N63A); 0.02 s-1 for [4,5-dihydroxy-10-oxo-3-(3-oxobutanoyl)-9,10-dihydroanthracen-2-yl]acetate (pH 7.0, 22°C, mutant enzyme W67F); 0.03 s-1 for [4,5-dihydroxy-10-oxo-3-(3-oxobutanoyl)-9,10-dihydroanthracen-2-yl]acetate (pH 7.0, 22°C, mutant enzyme N18A); 0.3 s-1 for [4,5-dihydroxy-10-oxo-3-(3-oxobutanoyl)-9,10-dihydroanthracen-2-yl]acetate (pH 7.0, 22°C, mutant enzyme H49A); 0.3 s-1 for [4,5-dihydroxy-10-oxo-3-(3-oxobutanoyl)-9,10-dihydroanthracen-2-yl]acetate (pH 7.0, 22°C, mutant enzyme R90E); 1.4 s-1 for [4,5-dihydroxy-10-oxo-3-(3-oxobutanoyl)-9,10-dihydroanthracen-2-yl]acetate (pH 7.0, 22°C, wild-type enzyme, recombinant enzyme with N-terminal polyhistidine tag); 1.5 s-1 for [4,5-dihydroxy-10-oxo-3-(3-oxobutanoyl)-9,10-dihydroanthracen-2-yl]acetate (pH 7.0, 22°C, wild-type enzyme, recombinant enzyme construct with a His tag at the C-terminus)
kcat/KM: 0.068 mM-1 s-1 for [4,5-dihydroxy-10-oxo-3-(3-oxobutanoyl)-9,10-dihydroanthracen-2-yl]acetate (pH 7.0, 22°C, mutant enzyme W67F); 0.22 mM-1 s-1 for [4,5-dihydroxy-10-oxo-3-(3-oxobutanoyl)-9,10-dihydroanthracen-2-yl]acetate (pH 7.0, 22°C, mutant enzyme N18A); 0.23 mM-1 s-1 for [4,5-dihydroxy-10-oxo-3-(3-oxobutanoyl)-9,10-dihydroanthracen-2-yl]acetate (pH 7.0, 22°C, mutant enzyme N63A); 2 mM-1 s-1 for [4,5-dihydroxy-10-oxo-3-(3-oxobutanoyl)-9,10-dihydroanthracen-2-yl]acetate (pH 7.0, 22°C, mutant enzyme H49A); 2.5 mM-1 s-1 for [4,5-dihydroxy-10-oxo-3-(3-oxobutanoyl)-9,10-dihydroanthracen-2-yl]acetate (pH 7.0, 22°C, mutant enzyme R90E); 11 mM-1 s-1 for [4,5-dihydroxy-10-oxo-3-(3-oxobutanoyl)-9,10-dihydroanthracen-2-yl]acetate (pH 7.0, 22°C, wild-type enzyme, recombinant enzyme construct with a His tag at the C-terminus); 15 mM-1 s-1 for [4,5-dihydroxy-10-oxo-3-(3-oxobutanoyl)-9,10-dihydroanthracen-2-yl]acetate (pH 7.0, 22°C, wild-type enzyme, recombinant enzyme with N-terminal polyhistidine tag)
Function: physiological function (the enzyme is involved in the biosynthesis of the aromatic polyketide nogalamycin)
Variants: H49A (kcat/Km for [4,5-dihydroxy-10-oxo-3-(3-oxobutanoyl)-9,10-dihydroanthracen-2-yl]acetate is 13% compared to the activity of recombinant wild-type enzyme with N-terminal polyhistidine tag); N18A (kcat/Km for [4,5-dihydroxy-10-oxo-3-(3-oxobutanoyl)-9,10-dihydroanthracen-2-yl]acetate is 1.5% compared to the activity of recombinant wild-type enzyme with N-terminal polyhistidine tag); N63A (kcat/Km for [4,5-dihydroxy-10-oxo-3-(3-oxobutanoyl)-9,10-dihydroanthracen-2-yl]acetate is 1.5% compared to the activity of recombinant wild-type enzyme with N-terminal polyhistidine tag); R90E (kcat/Km for [4,5-dihydroxy-10-oxo-3-(3-oxobutanoyl)-9,10-dihydroanthracen-2-yl]acetate is 17% compared to the activity of recombinant wild-type enzyme with N-terminal polyhistidine tag); W67F (kcat/Km for [4,5-dihydroxy-10-oxo-3-(3-oxobutanoyl)-9,10-dihydroanthracen-2-yl]acetate is 0.5% compared to the activity of recombinant wild-type enzyme with N-terminal polyhistidine tag)
pH optimum: 7 (assay at)
Temperature optimum: 22 °C (assay at)
Cloning: expression in Escherichia coli

Machovina, M.M.; Usselman, R.J.; DuBois, J.L. Monooxygenase substrates mimic flavin to catalyze cofactorless oxygenations (2016), J. Biol. Chem., 291, 17816-17828 .
Organisms: Streptomyces nogalater
Natural substrates and products: deoxynogalonate + O2 -> nogalonate + H2O
Substrates and products: dithranol + O2 -> dithranolate + H2O
Inhibitors (-): bisanthrone; dithranone
KM: 0.1 mM for dithranol (at pH 9.8 and 20°C); 0.22 mM for dithranol (at pH 6.3 and 20°C); 0.41 mM for O2 (at pH 9.8 and 20°C); 0.43 mM for O2 (at pH 6.3 and 20°C)
kcat: 0.05 s-1 for O2 (at pH 6.3 and 20°C); 0.17 s-1 for dithranol (at pH 6.3 and 20°C); 1 s-1 for dithranol (at pH 9.8 and 20°C); 1.83 s-1 for O2 (at pH 9.8 and 20°C)
kcat/KM: 0.5 mM-1 s-1 for dithranol (at pH 6.3 and 20°C); 0.83 mM-1 s-1 for dithranol (at pH 6.3 and 20°C); 4.3 mM-1 s-1 for dithranol (at pH 9.8 and 20°C); 9.7 mM-1 s-1 for dithranol (at pH 9.8 and 20°C)
Function: physiological function (involved in nogalamycin biosynthesis)
Variants: N18A (the mutation suppresses the kcat value 120fold compared to the wild type enzyme); N63A (the mutation suppresses the kcat value 50fold compared to the wild type enzyme)
Subunits: x * 16980, calculated from amino acid sequence

Enzyme: EC 1.13.12.22: deoxynogalonate monooxygenase.
Class: Oxidoreductases > Acting on single donors with incorporation of molecular oxygen (oxygenases) > With incorporation of one atom of oxygen (internal monooxygenases or internal mixed-function oxidases)
Synonyms: NMO, nogalamycin monooxygenase, SnoaB
KEGG pathways: Biosynthesis of secondary metabolites; Biosynthesis of type II polyketide products
Koskiniemi 2009, Protein: snoaB (O54259)
Koskiniemi 2009, Names used: SnoaB
Grocholski 2010, Protein: snoaB (O54259)
Grocholski 2010, Names used: SnoaB
Machovina 2016, Protein: snoaB (O54259)
Machovina 2016, Names used: SnoaB